Biosynthesis and catabolism of melatonin
Melatonin in Aging and Disease —Multiple Consequences of Reduced Secretion, Options and Limits of Treatment. Rüdiger Hardeland. Aging Dis. 2012 Apr;3(2):194-225. PMC3377831, F1

Biosynthesis and catabolism of melatonin. The main pathway is indicated by bold arrows. Abbreviations: AAAs, aryl acylamidases; AAF, arylamine formamidase; AANAT, arylalkylamine N-acetyltransferase; AFMK, N1-acetyl-N2-formyl-5-methoxykynuramine; AMK, N1-acetyl-5-methoxykynuramine; ASMT, acetylserotonin methyltransferase; CYP, cytochrome P450 monooxygenase or dealkylase; HIOMT, hydroxyindole O-methyl-transferase; MelDA, melatonin deacetylase. * Pyrrole ring cleavage is catalysed by various enzymes, such as indoleamine 2,3-dioxygenase, myeloperoxidase, other peroxidases, and by several reactive oxygen species. ** Alternately, AFMK can be deformylated by hemoperoxidases and photochemical mechanisms. For further metabolites see ref. [].

Possible Homo sapiens genes, matched automatically to the figure's text: AANAT, CYP2C19, CYP1A2, AAAS, CYP1A1, CYP1B1
